slc13a1 (ZFIN:ZDB-GENE-031222-3)
GO-CAM causal activity model. Organism: Danio rerio.

Annotated activities:
- slc13a1 acts causally upstream of or within sulfate transmembrane transport [direct assay: PMID 18544660]
- slc13a1 acts causally upstream of or within sodium ion transport [direct assay: PMID 18544660]
- slc13a1 has sodium:sulfate symporter activity [direct assay: PMID 18544660]